Organism: Homo sapiens

Steps (the source gives no order):

Reaction 1: KRAB-ZNF / KAP Interaction
Equation: KRAB-ZNF + KAP (KRAB-Domain Associated Protein) => KRAB-ZNF / KAP Complex
Takes place in: nucleoplasm
Formation of the KRAB ZNF / KAP1 Corepressor Complex:
Transcription factors which contain tandem copies of the C2H2 zinc finger DNA binding motif (ZNFs) are the most abundant class of TFs in the human proteome, comprising more than 1000 members. The KRAB ZNF proteins are the largest subset of these (with 423 members) and are defined by having an additional conserved domain, the KRAB domain (Bellefroid,1991, Margolin, 1994, Urrutia, 2003, Huntley, 2006). The Kruppel Associated Box (KRAB) domain is a transcription repression domain (Margolin, 1994) which mediates the recruitment of a specific and dedicated co repressor protein for the KRAB-ZNF family - KAP1 - which is required for transcriptional repression and gene silencing (Friedman, 1996).
The larger family of ZNF transcription factors are present in almost all metazoans and generally their DNA binding specificities and transcription regulation functions are conserved from Drosophila to humans. Although the biological functions of most ZNF TFs is not known, they often function biochemically as sequence specific DNA binding proteins and can be activators, or more oftenly observed, repressors of transcription, depending on cellular context. Transcriptional repression is mediated via specific protein protein interaction surfaces in the ZNF that function as repression domains, by recruiting specific co repressors, such as KAP1 in humans (Friedman, 1996), and dCTBP in Drosophila (Nibu, 1998).
In contrast to the larger ZNF family, the KRAB-ZNFs only appear much later in vertebrate evolution: genes encoding the primordial KRAB ZNF subfamily first arose in tetrapods and the family has been greatly expanded in numbers and complexity in mammals. Interestingly,a large fraction of KRAB-ZNFs are found only in primates. In addition to their rapid and dynamic evolutionary history, comparative genomics and expression studies of primate KRAB-ZNFs suggest that these genes have played a significant role in shaping primate specific traits (Huntley, 2006, Nowick, 2009).
The biochemical pathway utilized by KRAB-ZNFs is well defined and probably nearly identical for each member: All KRAB-ZNF proteins which have been studied in detail are repressors and utilize the KRAB domain to bind the KAP1 co-repressor. This interaction is direct, of high affinity, and is obligate for the KRAB-ZNF to function as a repressor when bound to DNA in vivo (Peng, 2000a,b).. The KAP1co-repressor appears to function as a scaffold protein to assemble and coordinate multiple enzymes (histone de-acetylases, histone methyltransferases and heterochromatin proteins) which target and modify chromatin structure thus leading to a compacted, silent state (Lechner, 2000; Schultz, 2001 Schultz, 2002 , Ayyanathan, 2003). The post-translational modification of KAP1 by SUMO controls its ability to assemble the enzymatic apparatus in chromatin (Ivanov, 2007; Zeng, 2008). It is formally possible that some KRAB ZNF proteins may have additional functional domains that recruit coactivators in specific contexts, given that such bifunctionality is common for many classes of DNA binding transcription factors,. However, there is no experimental evidence for this yet.
There also is good evidence that the KRAB ZNF-KAP1 complex proteins can have long range gene silencing functions, by nucleating chromatin complexes that inactivate transcription of large numbers of genes over large distances by assembling silent heterochromatin (Ayyanathan, 2003). Although KAP1 was originally identified as a mediator of specific gene transcription repression, subsequent studies have shown that KAP1 also is involved in the recruitment of homologues of the HP1 protein family (Ryan, 1999, Ayyanathan, 2003; Lechner, 2000). These nonhistone heterochromatin associated proteins were first shown to have an epigenetic gene silencing function in Drosophila and more recently in mammalian cells . These studies suggest that KRAB ZNF proteins and KAP1 may also be involved in large scale chromatin regulation and gene silencing, not just in gene specific transcriptional repression. Whether this is a general property of most or all KRAB ZNF proteins will require additional studies.
Finally, several KRAB containing ZNFs in mammals also contain a conserved SCAN domain which, like the KRAB domain also functions as a protein protein interaction domain. (Edelstein, 2005, Peng, 2000a,b). The SCAN domain does not participate in KAP1 binding but rather functions to mediate homodimerization, or selective heterodimerization with other SCAN containing proteins. However, the biochemical and biological functions of the SCAN domain in KRAB-ZNF mediated repression are not known.
Remaining Questions: The single most important unanswered question for KRAB-ZNFDs is to determine their biological functions. While the mechanism utilized by the KRAB ZNF / KAP1 protein complex to mediate gene specific transcription repression is well understood , much less known about the specific biological pathways they control. Preliminary evidence from recent whole genome analysis of the target genes for the KRAB- ZNF263 protein suggest that it can have both positive and negative effects on transcriptional regulation of its target genes (Frietze, 2010). Presumably, each KRAB-ZNF, via its array of zinc fingers can bind to specific DNA recognition sequences in target promoters. This, combined with highly tissue specific expression of each gene, makes the potential transcriptome controlled by the 423 KRAB-ZNFs extremely large.
Where:
  KRAB-ZNF = any of ZNF45, ZIM2, ZIM3, ZFP1, ZNF10, ZNF100, ZNF101, ZNF114, ZNF12(1-501), ZNF124, ZNF133, ZNF135, ZNF136, ZNF138, ZNF14, ZNF140, ZNF141, ZNF154, ZNF155, ZNF157, ZNF160, ZKSCAN7, ZNF169, ZNF17, ZNF175, ZNF18, ZNF180, ZNF184, ZNF189, ZKSCAN8, ZNF195, ZNF197, ZNF2, ZFP2, ZNF20, ZNF200, ZNF202, ZNF205, ZNF208, ZFP28, ZNF320, ZNF33B, ZFP37, ZNF708, ZFP90, ZNF92, ZNF99, ZIK1, ZKSCAN1, ZKSCAN5, ZNF211, ZNF212, ZNF213, ZNF214, ZNF215, ZNF221, ZNF222, ZNF223, ZNF224, ZNF225, ZNF112, ZNF226, ZNF227, ZNF23, ZNF230, ZNF233, ZNF234, ZNF235, ZNF248, ZNF25, ZNF250, ZNF253, ZNF254, ZNF256, ZNF257, ZNF26, ZNF263, ZNF264, ZNF266, ZNF267, ZNF268, ZNF273, ZNF274, ZNF28, ZNF282, ZNF285, ZNF286A, ZNF287, ZNF3, ZNF30, ZNF300, ZNF302, ZNF304, ZNF311, ZNF317, ZNF324, ZNF460, ZKSCAN3, ZKSCAN4, ZNF331, ZNF333, ZNF334, ZNF337, ZNF33A, ZNF34, ZNF343, ZNF347, ZNF350, ZNF354A, ZNF354B, ZNF354C, ZNF37A, ZNF382, ZNF383, ZNF394, ZNF398, ZNF41, ZNF415, ZNF416, ZNF417, ZNF418, ZNF419, ZNF420, ZNF425, ZNF426, ZNF429, ZNF43, ZNF430, ZNF431, ZNF432, ZNF433, ZSCAN32, ZNF436, ZNF439, ZNF440, ZNF441, ZNF442, ZNF773, ZNF443, ZNF445, ZNF446, ZNF454, ZNF468, ZNF471, ZNF473, ZNF479, ZNF480, ZNF483, ZNF484, ZNF485, ZNF486, ZNF490, ZNF492, ZNF493, ZNF496, ZSCAN25, ZNF500, ZNF506, ZNF510, ZNF514, ZNF517, ZNF519, ZNF528, ZNF529, ZNF530, ZNF540, ZNF543, ZNF544, ZNF546, ZNF547, ZNF548, ZNF549, ZNF550, ZNF551, ZNF552, ZNF554, ZNF555, ZNF556, ZNF557, ZNF558, ZNF559, ZNF560, ZNF561, ZNF562, ZNF563, ZNF564, ZNF565, ZNF566, ZNF567, ZNF568, ZNF569, ZNF570, ZNF571, ZNF573, ZNF577, ZNF582, ZNF583, ZNF584, ZNF585A, ZNF585B, ZNF586, ZNF587, ZNF589, ZNF595, ZNF596, ZNF597, ZNF599, ZNF600, ZNF605, ZNF606, ZNF607, ZNF610, ZNF611, ZNF613, ZNF614, ZNF615, ZNF616, ZNF619, ZNF620, ZNF621, ZNF624, ZNF625, ZNF626, ZNF627, ZNF641, ZFP69, ZFP69B, ZNF649, ZNF655, ZNF658, ZNF658B, ZNF71, ZNF702P, ZNF705E (ZNF705EP), ZNF705G, ZNF691, ZNF692, ZNF696, ZNF697, ZNF699, ZNF70, ZNF700, ZNF701, ZNF703, ZNF704, ZNF705A, ZNF705D, ZNF706, ZNF707, ZNF709, ZNF710, ZNF711, ZNF713, ZNF714, ZNF716, ZNF717, ZNF718, ZNF660, ZNF662, ZNF664, ZNF665, ZNF667, ZNF668, KRBOX4 (KRABD4), ZNF669, ZNF670, ZNF671, ZNF675, ZNF676, ZNF677, ZNF678, ZNF679, ZNF680, ZNF681, ZNF682, ZNF684, ZNF688, ZNF689, ZNF747, ZNF738, ZNF720 (KRABD5), ZNF724P, ZNF726P1, ZNF727, ZNF730, ZNF735, ZNF840 (ZNF840P), ZNF721, ZNF726, ZNF729, ZNF732, ZNF736, ZNF737, ZNF74, ZNF740, ZNF746, ZNF749, ZNF804B, ZNF839, ZNF860, ZNF75CP, ZNF750, ZNF75A, ZNF75D, ZNF77, ZNF770, ZNF771, ZNF772, ZNF774, ZNF775, ZNF776, ZNF777, ZNF778, ZNF79, ZNF790, ZNF791, ZNF792, ZNF793, ZNF799, HKR1 (ZNF875), PRDM7, KRBA1 (KRABD3), ZNF767 (ZNF767P), ZFP14, ZFP30, ZNF324B, ZNF461, ZNF470, ZNF761, ZNF764, ZNF782, ZNF785, ZNF786, ZNF19
  KAP (KRAB-Domain Associated Protein) = any of TRIM28
  KRAB-ZNF / KAP Complex = complex of KRAB-ZNF, KAP (KRAB-Domain Associated Protein)
References, PMID: 16606702, 2023909, 9843507, 8183939, 18082607, 16139965, 20007773, 19887448, 10330177, 14519192, 8769649

Reaction 2: Formation of ARC coactivator complex
Equation: MED13 + MED6 + CCNC + MED25 + MED26 + MED16 + CDK8 + MED23 + MED8 + MED1 + MED12 + MED15 + MED17 + MED7 + MED4 + MED10 + MED24 + MED14 => ARC coactivator complex
Takes place in: nucleoplasm
ARC co-activator complex and assembly
The ARC co-activator complex is a subset of 18 proteins from the set of at least 31 Mediator proteins that, in different combinations, form "Adapter" complexes in human cells. Adapter complexes bridge between the basal transcription factors (including Pol II) and tissue-specific transcription factors (TFs) bound to sites within upstream Proximal Promoter regions or distal Enhancer regions (reviewed in Maston, 2006 and Naar, 2001).
The ARC complex was originally identified and named as a co-activator complex associated with transcription activator proteins (reviewed in Malik, 2005 and references therein). It was subsequently determined that many of the components of the ARC complex are also in the DRIP complex, and in the TRAP complex..
The ARC complex contains the following 14 proteins, which also are common to the DRIP and TRAP complexes: MED1, MED4, MED6, MED7, MED10, MED12, MED13, MED14, MED16, MED17, MED23, MED24, CDK8, CycC.
The ARC complex also contains 4 additional, ARC-specific components, which are now called: MED8, MED15, MED25, and MED 26 in the unified nomenclature scheme (Bourbon, 2004).
In addition, these various transcription co-activator proteins identified in mammalian cells were found to be the orthologues or homologues of the Mediator complex proteins in yeast, first identified by Kornberg and colleagues (Kelleher, 1990). The unified nomenclature system for these adapter / co-activator proteins now labels them Mediator 1 through Mediator 31 (Bourbon, 2004).
The order of addition of the ARC proteins during complex assembly is not fully determined, and may vary in different cell contexts. Therefore, ARC complex assembly is represented as a single reaction event, in which all 19 components assemble simultaneously into the ARC co-activator complex.
Where:
  ARC coactivator complex = complex of MED13, MED6, CCNC, MED25, MED26, MED16, CDK8, MED23, MED8, MED1, MED12, MED15, MED17, MED7, MED4, MED10, MED24, MED14
References, PMID: 9637681, 15896744, 16719718, 10235266, 9653119, 2163759, 15175151

Reaction 3: Formation of TRAP coactivator complex
Equation: MED13 + MED6 + MED31 + CCNC + MED20 + MED30 + MED16 + CDK8 + MED23 + MED1 + MED12 + MED17 + MED7 + MED4 + MED10 + MED27 + MED24 + MED14 => TRAP coactivator complex
Takes place in: nucleoplasm
TRAP co-activator complex and assembly
The TRAP co-activator complex is a subset of 18 proteins from the set of at least 31 Mediator proteins that, in different combinations and in different contexts, form specific co-activator or "Adapter" complexes in human cells. These complexes bridge between the basal transcription factors (including Pol II) and tissue-specific transcription factors (TFs) bound to sites within upstream Proximal Promoter regions or distal Enhancer regions (reviewed in Maston, 2006 and Naar, 2001).
The TRAP complex was originally identified and named as a co-activator complex associated with the Thyroid Hormone Receptor member of the nuclear receptor family of transcription factors (Yuan, 1998). It was later determined that many of the components of the TRAP complex are also in the DRIP complex, and in the ARC complex.
The TRAP complex contains the following 14 proteins, which also are common to the DRIP and ARC complexes: MED1, MED4, MED6, MED7, MED10, MED12, MED13, MED14, MED16, MED17, MED23, MED24, CDK8, CycC.
The TRAP complex also contains 4 additional components, which are now called: MED20, MED27, MED30, and MED 31 in the unified nomenclature scheme (Bourbon, 2004).
In addition, these various transcription co-activator proteins identified in mammalian cells were found to be the orthologues or homologues of the Mediator complex proteins in yeast, first identified by Kornberg and colleagues (Kelleher, 1990). The unified nomenclature system for these adapter / co-activator proteins now labels them Mediator 1 through Mediator 31 (Bourbon, 2004).
The order of addition of the TRAP proteins during complex assembly is not fully determined, and may vary in different cell contexts. Therefore, TRAP co-activator complex assembly is represented as a single reaction event, in which all 18 components assemble simultaneously into the TRAP co-activator complex.
Where:
  TRAP coactivator complex = complex of MED13, MED6, MED31, CCNC, MED20, MED30, MED16, CDK8, MED23, MED1, MED12, MED7, MED17, MED4, MED10, MED27, MED24, MED14
References, PMID: 9637681, 10235266, 9653119, 2163759, 15175151

Reaction 4: Formation of DRIP coactivator complex
Equation: MED13 + MED6 + CCNC + MED16 + CDK8 + MED23 + MED1 + MED12 + MED17 + MED7 + MED4 + MED10 + MED24 + MED14 => DRIP coactivator complex
Takes place in: nucleoplasm
DRIP co-activator complex and assembly
The DRIP co-activator complex is a subset of 14 proteins from the set of at least 31 Mediator proteins that, in different combinations, form "Adapter" complexes. Adapter complexes bridge between the basal transcription factors (including Pol II) and tissue-specific transcription factors (TFs) bound to sites within upstream Proximal Promoter regions or distal Enhancer regions (reviewed in Maston, 2006 and Naar, 2001).
The DRIP complex was originally identified and named as a co-activator complex associated with the Vitamin D Receptor member of the nuclear receptor family of transcription factors (Rachez, 1998). It was later determined that all of the components of the DRIP complex were also in the TRAP complex, and the ARC complex.
The DRIP complex contains the following 14 proteins, which also are common to the ARC and TRAP complexes: MED1, MED4, MED6, MED7, MED10, MED12, MED13, MED14, MED16, MED17, MED23, MED24, CDK8, CycC.
All of the DRIP adapter complex components are present in the ARC adapter complex, but the ARC complex also has 4 additional components (Rachez, 1999). These ARC-specific components are now called: MED8, MED15, MED25, and MED 26 in the unified nomenclature scheme (Bourbon, 2004).
Similarly, all 14 of the DRIP adapter complex components are present in the TRAP adapter complex, but the TRAP complex also has 4 additional components (Bourbon, 2004), These TRAP-specific components are now called: MED20, MED27, MED30, and MED 31 in the unified nomenclature scheme.
In addition, these various transcription co-activator proteins identified in mammalian cells were found to be the orthologues or homologues of the Mediator complex identified in yeast, first identified by Kornberg and colleagues (Kelleher, 1990).
Where:
  DRIP coactivator complex = complex of MED13, MED6, CCNC, MED16, CDK8, MED23, MED1, MED12, MED17, MED7, MED4, MED10, MED24, MED14
References, PMID: 9637681, 11395415, 16719718, 10235266, 9653119, 2163759, 15175151

Participating genes (sub-pathways included) (1232): ABCA6, ABL1, ACTL6A, ACTL6B, ADRM1, AGO1, AGO2, AGO3, AGO4, AGRP, AIFM2, AKT1, AKT2, AKT3, ANAPC1, ANAPC10, ANAPC11, ANAPC15, ANAPC16, ANAPC2, ANAPC4, ANAPC5, ANAPC7, APAF1, APOE, AR, ARID1A, ARID1B, ARID2, ARID3A, ARNT, ARNT2, ASH2L, ATAD2, ATF2, ATM, ATP1B4, ATR, ATRIP, ATXN3, AURKA, AURKB, AUTS2, AXIN1, BANP, BARD1, BAX, BBC3, BCL2L11, BCL2L14, BCL6, BDNF, BGLAP, BID, BIRC5, BLK, BLM, BMAL1, BMI1, BMP2, BNIP3L, BRCA1, BRD1, BRD2, BRD7, BRIP1, BRPF1, BRPF3, BTG1, BTG2, CALM1, CAMK2A, CAMK2B, CAMK2D, CAMK2G, CAMK4, CARM1, CASP1, CASP10, CASP2, CASP6, CAT, CAV1, CBFB, CBX2, CBX3, CBX4, CBX5, CBX6, CBX8, CCN2, CCNA1, CCNA2, CCNB1, CCNC, CCND1, CCND2, CCND3, CCNE1, CCNE2, CCNG1, CCNG2, CCNH, CCNK, CCNT1, CCNT2, CDC16, CDC23, CDC25C, CDC26, CDC27, CDC7, CDK1, CDK12, CDK13, CDK2, CDK4, CDK5, CDK5R1, CDK6, CDK7, CDK8, CDK9, CDKN1A, CDKN1B, CDKN2A, CDKN2B, CEBPB, CGA, CGB3, CHD3, CHD4, CHEK1, CHEK2, CHM, CITED1, CITED2, CITED4, CLDN5, CNOT1, CNOT10, CNOT11, CNOT12, CNOT2, CNOT3, CNOT4, CNOT6, CNOT6L, CNOT7, CNOT8, CNOT9, COL1A1, COL1A2, COX1, COX2, COX3, COX4I1, COX4I2, COX5A, COX5B, COX6A1, COX6A2, COX6B1, COX6B2, COX6C, COX7A1, COX7A2, COX7A2L, COX7B, COX7C, COX8A, COX8C, COXFA4, CPAP, CR1, CRADD, CREB1, CREBBP, CRH, CSF1R, CSF2, CSNK2A1, CSNK2A2, CSNK2B, CTDP1, CTLA4, CTNNB1, CTSK, CTSL, CTSV, CUL1, CYCS, DAXX, DDB2, DDIT3, DDIT4, DEK, DGCR8, DLL1, DLX5, DLX6, DNA2, DPY30, DYRK2, E2F1, E2F4, E2F5, E2F6, E2F7, E2F8, EED, EGFR, EHMT1, EHMT2, ELF1, ELF2, ELL, ELOA, ELOA2, ELOB, ELOC, EP300, EPC1, ERBB2, ERCC2, ERCC3, ESR1, ESR2, ESRRA, ESRRB, ESRRG, EXO1, EZH2, FANCC, FANCD2, FANCI, FAS, FASLG, FBXO32, FKBP5, FOS, FOXG1, FOXO1, FOXO3, FOXO4, FOXO6, FOXP3, FURIN, FZR1, G6PC1, G6PD, GAD1, GAD2, GADD45A, GAMT, GATA1, GATA2, GATA3, GATA4, GATAD2A, GATAD2B, GCK, GEM, GLI2, GLI3, GLS, GLS2, GP1BA, GPAM, GPI, GPRIN1, GPS2, GPX2, GRIA2, GRIN2A, GRIN2B, GSK3B, GSR, GTF2F1, GTF2F2, GTF2H1, GTF2H2, GTF2H3, GTF2H4, GTF2H5, H19, H2AB1, H2AC14, H2AC18, H2AC20, H2AC4, H2AC6, H2AC7, H2AJ, H2AX, H2AZ2, H2BC1, H2BC11, H2BC12, H2BC12L, H2BC13, H2BC14, H2BC15, H2BC17, H2BC21, H2BC26, H2BC3, H2BC4, H2BC5, H2BC9, H3-3A, H3C1, H3C15, H4C1, HAND2, HDAC1, HDAC10, HDAC11, HDAC2, HDAC3, HDAC4, HDAC5, HDAC6, HDAC7, HDAC8, HDAC9, HES1, HEY1, HEY2, HIGD1C, HIPK1, HIPK2, HIVEP3, HNF4A, HNF4G, HSPD1, HTT, HUS1, IFNG, IGFBP1, IGFBP3, IHH, IL2, IL2RA, IL3, IL6, ING2, ING5, INS, IQSEC3, IRAK1, ITCH, ITGA2B, ITGA4, ITGA5, ITGAL, ITGBL1, JAG1, JMY, JUN, JUNB, KAT2A, KAT2B, KAT5, KAT6A, KCNIP3, KCTD1, KCTD15, KCTD6, KDM5B, KIT, KLF4, KMT2A, KMT2B, KMT2C, KMT2D, KMT5A, KRABD3, KRABD4, KRABD5, KRAS, L3MBTL1, L3MBTL2, LAMTOR1, LAMTOR2, LAMTOR3, LAMTOR4, LAMTOR5, LBR, LDB1, LEF1, LGALS3, LIFR, LMO1, LMO2, LOC100506403, LOC105376156, MAF, MAGED1, MAML1, MAML2, MAML3, MAMLD1, MAP2K6, MAPK1, MAPK11, MAPK14, MAPK3, MAPKAP1, MAPKAPK5, MAX, MBD3, MDC1, MDM2, MDM4, MEAF6, MECP2, MED1, MED10, MED12, MED13, MED14, MED15, MED16, MED17, MED20, MED23, MED24, MED25, MED26, MED27, MED30, MED31, MED4, MED6, MED7, MED8, MEF2C, MEN1, MET, MGA, MIR106A, MIR132, MIR137, MIR17, MIR18A, MIR20A, MIR215, MIR224, MIR24-1, MIR24-2, MIR26A1, MIR26A2, MIR27A, MIR302B, MIR378A, MIR675, MLH1, MLST8, MMP13, MNAT1, MOBP, MOV10, MRE11, MSH2, MSTN, MSX2, MTA2, MTOR, MYB, MYBL2, MYC, MYL9, NAMPT, NBN, NCOR1, NCOR2, NDRG1, NEDD4L, NELFA, NELFB, NELFCD, NELFE, NFATC2, NFE2, NFKB1, NFYA, NFYB, NFYC, NKX2-5, NKX3-2, NLRC4, NOC2L, NOP2, NOTCH1, NOTCH2, NOTCH3, NOTCH4, NPAS4, NPM1, NPPA, NPY, NR0B1, NR0B2, NR1D1, NR1D2, NR1H2, NR1H3, NR1H4, NR1I2, NR1I3, NR2C1, NR2C2, NR2C2AP, NR2E1, NR2E3, NR2F1, NR2F6, NR3C1, NR3C2, NR4A1, NR4A2, NR4A3, NR5A1, NR5A2, NR6A1, NRBF2, NRBP1, NUAK1, OCLN, OPRK1, OPRM1, PARP1, PAX5, PBRM1, PCBP4, PCGF2, PCGF5, PCGF6, PCK1, PCNA, PDPK1, PERP, PF4, PGR, PHC1, PHC2, PHC3, PHF20, PIDD1, PIN1, PINK1, PIP4K2A, PIP4K2B, PIP4K2C, PIP4P1, PITX2, PLAGL1, PLK2, PLK3, PLXNA4, PMAIP1, PML, PMS2, POLR2A, POLR2B, POLR2C, POLR2D, POLR2E, POLR2F, POLR2G, POLR2H, POLR2I, POLR2J, POLR2K, POLR2L, POMC, POU4F1, POU4F2, PPARA, PPARD, PPARG, PPARGC1A, PPARGC1B, PPM1A, PPM1D, PPP1R13B, PPP1R13L, PPP2CA, PPP2CB, PPP2R1A, PPP2R1B, PPP2R5C, PRDM1, PRDM7, PRDX1, PRDX2, PRDX5, PRELID1, PRELID3A, PRKAA1, PRKAA2, PRKAB1, PRKAB2, PRKACA, PRKAG1, PRKAG2, PRKAG3, PRKCB, PRKCQ, PRMT1, PRMT5, PRMT6, PRR5, PSMA1, PSMA2, PSMA3, PSMA4, PSMA5, PSMA6, PSMA7, PSMB1, PSMB2, PSMB3, PSMB4, PSMB5, PSMB6, PSMB7, PSMC1, PSMC2, PSMC3, PSMC4, PSMC5, PSMC6, PSMD1, PSMD11, PSMD12, PSMD13, PSMD14, PSMD2, PSMD3, PSMD6, PSMD7, PSMD8, PTEN, PTPN1, PTPN11, PTPN4, PVALB, RABGGTA, RABGGTB, RAD1, RAD17, RAD50, RAD51, RAD51D, RAD9A, RAD9B, RARA, RARB, RARG, RB1, RBBP4, RBBP5, RBBP7, RBBP8, RBFOX1, RBFOX3, RBL1, RBL2, RBM14, RBPJ, RBX1, RELA, REST, RET, RETN, RFC2, RFC3, RFC4, RFC5, RFFL, RGCC, RHEB, RHNO1, RICTOR, RING1, RMI1, RMI2, RNF111, RNF2, RNF34, RORA, RORB, RORC, RPA1, RPA2, RPA3, RPS27A, RPTOR, RRAGA, RRAGB, RRAGC, RRAGD, RRM2, RRM2B, RSPO3, RUNX1, RUNX2, RUNX3, RXRA, RXRB, RXRG, RYBP, SATB2, SCMH1, SCO2, SEM1, SERPINB13, SERPINE1, SESN1, SESN2, SESN3, SETD1A, SETD1B, SETD9, SFN, SGK1, SIN3A, SIN3B, SIRT1, SIRT3, SKI, SKIL, SKP1, SKP2, SLC2A3, SLC38A9, SMAD1, SMAD2, SMAD3, SMAD4, SMAD6, SMAD7, SMARCA2, SMARCA4, SMARCB1, SMARCC1, SMARCC2, SMARCD1, SMARCD2, SMARCD3, SMARCE1, SMURF1, SMURF2, SMYD2, SNW1, SOCS3, SOCS4, SOD2, SOX2, SOX9, SP1, SP7, SPI1, SPP1, SRC, SREBF1, SRF, SSRP1, SST, STAT1, STEAP3, STK11, STUB1, SUMO1, SUPT16H, SUPT4H1, SUPT5H, SUZ12, SYT10, TAF1, TAF10, TAF11, TAF12, TAF13, TAF15, TAF1L, TAF2, TAF3, TAF4, TAF4B, TAF5, TAF6, TAF7, TAF7L, TAF8, TAF9, TAF9B, TAL1, TBL1X, TBL1XR1, TBP, TBX5, TCEA1, TCF12, TCF3, TCF7, TCF7L1, TCF7L2, TEAD1, TEAD2, TEAD3, TEAD4, TFAP2A, TFAP2B, TFAP2C, TFAP2D, TFAP2E, TFDP1, TFDP2, TGFA, TGFB1, TGIF1, TGIF2, THBS1, THRA, THRB, TIGAR, TJP1, TMEM219, TNFRSF10A, TNFRSF10B, TNFRSF10C, TNFRSF10D, TNFRSF18, TNRC6A, TNRC6B, TNRC6C, TOP3A, TOPBP1, TP53, TP53AIP1, TP53BP2, TP53I3, TP53INP1, TP53RK, TP63, TP73, TPX2, TRIAP1, TRIM28, TRIM33, TRIM63, TRPC3, TSC1, TSC2, TTC5, TWIST1, TWIST2, TXN, TXNIP, TXNRD1, UBA52, UBB, UBC, UBE2C, UBE2D1, UBE2D3, UBE2E1, UBE2I, UBE2S, UCMA, USP2, USP7, USP9X, UXT, VDR, VEGFA, VENTX, WDR5, WRN, WWOX, WWP1, WWTR1, XPO1, YAF2, YAP1, YBX1, YEATS4, YES1, YWHAB, YWHAE, YWHAG, YWHAH, YWHAQ, YWHAZ, YY1, ZFHX3, ZFP1, ZFP14, ZFP2, ZFP28, ZFP30, ZFP37, ZFP69, ZFP69B, ZFP90, ZFPM1, ZIK1, ZIM2, ZIM3, ZKSCAN1, ZKSCAN3, ZKSCAN4, ZKSCAN5, ZKSCAN7, ZKSCAN8, ZNF10, ZNF100, ZNF101, ZNF112, ZNF114, ZNF12, ZNF124, ZNF133, ZNF135, ZNF136, ZNF138, ZNF14, ZNF140, ZNF141, ZNF154, ZNF155, ZNF157, ZNF160, ZNF169, ZNF17, ZNF175, ZNF18, ZNF180, ZNF184, ZNF189, ZNF19, ZNF195, ZNF197, ZNF2, ZNF20, ZNF200, ZNF202, ZNF205, ZNF208, ZNF211, ZNF212, ZNF213, ZNF214, ZNF215, ZNF221, ZNF222, ZNF223, ZNF224, ZNF225, ZNF226, ZNF227, ZNF23, ZNF230, ZNF233, ZNF234, ZNF235, ZNF248, ZNF25, ZNF250, ZNF253, ZNF254, ZNF256, ZNF257, ZNF26, ZNF263, ZNF264, ZNF266, ZNF267, ZNF268, ZNF273, ZNF274, ZNF28, ZNF282, ZNF285, ZNF286A, ZNF287, ZNF3, ZNF30, ZNF300, ZNF302, ZNF304, ZNF311, ZNF317, ZNF320, ZNF324, ZNF324B, ZNF331, ZNF333, ZNF334, ZNF337, ZNF33A, ZNF33B, ZNF34, ZNF343, ZNF347, ZNF350, ZNF354A, ZNF354B, ZNF354C, ZNF37A, ZNF382, ZNF383, ZNF385A, ZNF394, ZNF398, ZNF41, ZNF415, ZNF416, ZNF417, ZNF418, ZNF419, ZNF420, ZNF425, ZNF426, ZNF429, ZNF43, ZNF430, ZNF431, ZNF432, ZNF433, ZNF436, ZNF439, ZNF440, ZNF441, ZNF442, ZNF443, ZNF445, ZNF446, ZNF45, ZNF454, ZNF460, ZNF461, ZNF468, ZNF470, ZNF471, ZNF473, ZNF479, ZNF480, ZNF483, ZNF484, ZNF485, ZNF486, ZNF490, ZNF492, ZNF493, ZNF496, ZNF500, ZNF506, ZNF510, ZNF514, ZNF517, ZNF519, ZNF521, ZNF528, ZNF529, ZNF530, ZNF540, ZNF543, ZNF544, ZNF546, ZNF547, ZNF548, ZNF549, ZNF550, ZNF551, ZNF552, ZNF554, ZNF555, ZNF556, ZNF557, ZNF558, ZNF559, ZNF560, ZNF561, ZNF562, ZNF563, ZNF564, ZNF565, ZNF566, ZNF567, ZNF568, ZNF569, ZNF570, ZNF571, ZNF573, ZNF577, ZNF582, ZNF583, ZNF584, ZNF585A, ZNF585B, ZNF586, ZNF587, ZNF589, ZNF595, ZNF596, ZNF597, ZNF599, ZNF600, ZNF605, ZNF606, ZNF607, ZNF610, ZNF611, ZNF613, ZNF614, ZNF615, ZNF616, ZNF619, ZNF620, ZNF621, ZNF624, ZNF625, ZNF626, ZNF627, ZNF641, ZNF649, ZNF655, ZNF658, ZNF658B, ZNF660, ZNF662, ZNF664, ZNF665, ZNF667, ZNF668, ZNF669, ZNF670, ZNF671, ZNF675, ZNF676, ZNF677, ZNF678, ZNF679, ZNF680, ZNF681, ZNF682, ZNF684, ZNF688, ZNF689, ZNF691, ZNF692, ZNF696, ZNF697, ZNF699, ZNF70, ZNF700, ZNF701, ZNF702P, ZNF703, ZNF704, ZNF705A, ZNF705D, ZNF705EP, ZNF705G, ZNF706, ZNF707, ZNF708, ZNF709, ZNF71, ZNF710, ZNF711, ZNF713, ZNF714, ZNF716, ZNF717, ZNF718, ZNF721, ZNF724, ZNF726, ZNF726P1, ZNF727, ZNF729, ZNF730, ZNF732, ZNF735, ZNF736, ZNF737, ZNF738, ZNF74, ZNF740, ZNF746, ZNF747, ZNF749, ZNF750, ZNF75A, ZNF75CP, ZNF75D, ZNF761, ZNF764, ZNF767P, ZNF77, ZNF770, ZNF771, ZNF772, ZNF773, ZNF774, ZNF775, ZNF776, ZNF777, ZNF778, ZNF782, ZNF785, ZNF786, ZNF79, ZNF790, ZNF791, ZNF792, ZNF793, ZNF799, ZNF804B, ZNF839, ZNF840P, ZNF860, ZNF875, ZNF92, ZNF99, ZSCAN25, ZSCAN32

Pathway: Generic Transcription Pathway
Reactome R-HSA-212436; GO: regulation of transcription initiation by RNA polymerase II (GO:0060260)

Part of: RNA Polymerase II Transcription
Child pathways:
- FOXO-mediated transcription
- Transcriptional regulation by RUNX1
- Transcriptional Regulation by E2F6
- Transcriptional Regulation by NPAS4
- Nuclear Receptor transcription pathway
- Transcriptional regulation by RUNX3
- Transcriptional Regulation by MECP2
- Notch-HLH transcription pathway
- Transcriptional Regulation by TP53
- Transcriptional Regulation by VENTX
- Transcriptional regulation by RUNX2
- YAP1- and WWTR1 (TAZ)-stimulated gene expression
- Transcriptional regulation by the AP-2 (TFAP2) family of transcription factors
- Transcriptional activity of SMAD2/SMAD3:SMAD4 heterotrimer

OVERVIEW OF TRANSCRIPTION REGULATION:
Detailed studies of gene transcription regulation in a wide variety of eukaryotic systems has revealed the general principles and mechanisms by which cell- or tissue-specific regulation of differential gene transcription is mediated (reviewed in Naar, 2001. Kadonaga, 2004, Maston, 2006, Barolo, 2002; Roeder, 2005, Rosenfeld, 2006). Of the three major classes of DNA polymerase involved in eukaryotic gene transcription, Polymerase II generally regulates protein-encoding genes. Figure 1 shows a diagram of the various components involved in cell-specific regulation of Pol-II gene transcription.
Core Promoter: Pol II-regulated genes typically have a Core Promoter where Pol II and a variety of general factors bind to specific DNA motifs:
i: the TATA box (TATA DNA sequence), which is bound by the "TATA-binding protein" (TBP).
ii: the Initiator motif (INR), where Pol II and certain other core factors bind, is present in many Pol II-regulated genes.
iii: the Downstream Promoter Element (DPE), which is present in a subset of Pol II genes, and where additional core factors bind.
The core promoter binding factors are generally ubiquitously expressed, although there are exceptions to this.
Proximal Promoter: immediately upstream (5') of the core promoter, Pol II target genes often have a Proximal Promoter region that spans up to 500 base pairs (b.p.), or even to 1000 b.p.. This region contains a number of functional DNA binding sites for a specific set of transcription activator (TA) and transcription repressor (TR) proteins. These TA and TR factors are generally cell- or tissue-specific in expression, rather than ubiquitous, so that the presence of their cognate binding sites in the proximal promoter region programs cell- or tissue-specific expression of the target gene, perhaps in conjunction with TA and TR complexes bound in distal enhancer regions.
Distal Enhancer(s): many or most Pol II regulated genes in higher eukaryotes have one or more distal Enhancer regions which are essential for proper regulation of the gene, often in a cell or tissue-specific pattern. Like the proximal promoter region, each of the distal enhancer regions typically contain a cluster of binding sites for specific TA and/or TR DNA-binding factors, rather than just a single site.
Enhancers generally have three defining characteristics:
i: They can be located very long distances from the promoter of the target gene they regulate, sometimes as far as 100 Kb, or more.
ii: They can be either upstream (5') or downstream (3') of the target gene, including within introns of that gene.
iii: They can function in either orientation in the DNA.
Combinatorial mechanisms of transcription regulation: The specific combination of TA and TR binding sites within the proximal promoter and/or distal enhancer(s) provides a "combinatorial transcription code" that mediates cell- or tissue-specific expression of the associated target gene. Each promoter or enhancer region mediates expression in a specific subset of the overall expression pattern. In at least some cases, each enhancer region functions completely independently of the others, so that the overall expression pattern is a linear combination of the expression patterns of each of the enhancer modules.
Co-Activator and Co-Repressor Complexes: DNA-bound TA and TR proteins typically recruit the assembly of specific Co-Activator (Co-A) and Co-Repressor (Co-R) Complexes, respectively, which are essential for regulating target gene transcription. Both Co-A's and Co-R's are multi-protein complexes that contain several specific protein components.
Co-Activator complexes generally contain at lease one component protein that has Histone Acetyl Transferase (HAT) enzymatic activity. This functions to acetylate Histones and/or other chromatin-associated factors, which typically increases that transcription activation of the target gene. By contrast, Co-Repressor complexes generally contain at lease one component protein that has Histone De-Acetylase (HDAC) enzymatic activity. This functions to de-acetylate Histones and/or other chromatin-associated factors. This typically increases the transcription repression of the target gene.
Adaptor (Mediator) complexes: In addition to the co-activator complexes that assemble on particular cell-specific TA factors, - there are at least two additional transcriptional co-activator complexes common to most cells. One of these is the Mediator complex, which functions as an "adaptor" complex that bridges between the tissue-specific co-activator complexes assembled in the proximal promoter (or distal enhancers). The human Mediator complex has been shown to contain at least 19 protein distinct components. Different combinations of these co-activator proteins are also found to be components of specific transcription Co-Activator complexes, such as the DRIP, TRAP and ARC complexes described below.
TBP/TAF complex: Another large Co-A complex is the "TBP-associated factors" (TAFs) that assemble on TBP (TATA-Binding Protein), which is bound to the TATA box present in many promoters. There are at least 23 human TAF proteins that have been identified. Many of these are ubiquitously expressed, but TAFs can also be expressed in a cell or tissue-specific pattern.
Specific Coactivator Complexes for DNA-binding Transcription Factors.
A number of specific co-activator complexes for DNA-binding transcription factors have been identified, including DRIP, TRAP, and ARC (reviewed in Bourbon, 2004, Blazek, 2005, Conaway, 2005, and Malik, 2005). The DRIP co-activator complex was originally identified and named as a specific complex associated with the Vitamin D Receptor member of the nuclear receptor family of transcription factors (Rachez, 1998). Similarly, the TRAP co-activator complex was originally identified as a complex that associates with the thyroid receptor (Yuan, 1998). It was later determined that all of the components of the DRIP complex are also present in the TRAP complex, and the ARC complex (discussed further below). For example, the DRIP205 and TRAP220 proteins were show to be identical, as were specific pairs of the other components of these complexes (Rachez, 1999).
In addition, these various transcription co-activator proteins identified in mammalian cells were found to be the orthologues or homologues of the Mediator ("adaptor") complex proteins (reviewed in Bourbon, 2004). The Mediator proteins were originally identified in yeast by Kornberg and colleagues, as complexes associated with DNA polymerase (Kelleher, 1990). In higher organisms, Adapter complexes bridge between the basal transcription factors (including Pol II) and tissue-specific transcription factors (TFs) bound to sites within upstream Proximal Promoter regions or distal Enhancer regions (Figure 1). However, many of the Mediator homologues can also be found in complexes associated with specific transcription factors in higher organisms. A unified nomenclature system for these adapter / co-activator proteins now labels them Mediator 1 through Mediator 31 (Bourbon, 2004). For example, the DRIP205 / TRAP220 proteins are now identified as Mediator 1 (Rachez, 1999), based on homology with yeast Mediator 1.
Example Pathway: Specific Regulation of Target Genes During Notch Signaling:
One well-studied example of cell-specific regulation of gene transcription is selective regulation of target genes during Notch signaling. Notch signaling was first identified in Drosophila, where it has been studied in detail at the genetic, molecular, biochemical and cellular levels (reviewed in Justice, 2002; Bray, 2006; Schweisguth, 2004; Louvri, 2006). In Drosophila, Notch signaling to the nucleus is thought always to be mediated by one specific DNA binding transcription factor, Suppressor of Hairless. In mammals, the homologous genes are called CBF1 (or RBPJkappa), while in worms they are called Lag-1, so that the acronym "CSL" has been given to this conserved transcription factor family. There are at least two human CSL homologues, which are now named RBPJ and RBPJL.
In Drosophila, Su(H) is known to be bifunctional, in that it represses target gene transcription in the absence of Notch signaling, but activates target genes during Notch signaling. At least some of the mammalian CSL homologues are believed also to be bifunctional, and to mediate target gene repression in the absence of Notch signaling, and activation in the presence of Notch signaling.
Notch Co-Activator and Co-Repressor complexes: This repression is mediated by at least one specific co-repressor complexes (Co-R) bound to CSL in the absence of Notch signaling. In Drosophila, this co-repressor complex consists of at least three distinct co-repressor proteins: Hairless, Groucho, and dCtBP (Drosophila C-terminal Binding Protein). Hairless has been show to bind directly to Su(H), and Groucho and dCtBP have been shown to bind directly to Hairless (Barolo, 2002). All three of the co-repressor proteins have been shown to be necessary for proper gene regulation during Notch signaling in vivo (Nagel, 2005).
In mammals, the same general pathway and mechanisms are observed, where CSL proteins are bifunctional DNA binding transcription factors (TFs), that bind to Co-Repressor complexes to mediate repression in the absence of Notch signaling, and bind to Co-Activator complexes to mediate activation in the presence of Notch signaling. However, in mammals, there may be multiple co-repressor complexes, rather than the single Hairless co-repressor complex that has been observed in Drosophila.
During Notch signaling in all systems, the Notch transmembrane receptor is cleaved and the Notch intracellular domain (NICD) translocates to the nucleus, where it there functions as a specific transcription co-activator for CSL proteins. In the nucleus, NICD replaces the Co-R complex bound to CSL, thus resulting in de-repression of Notch target genes in the nucleus (Figure 2). Once bound to CSL, NICD and CSL proteins recruit an additional co-activator protein, Mastermind, to form a CSL-NICD-Mam ternary co-activator (Co-A) complex. This Co-R complex was initially thought to be sufficient to mediate activation of at least some Notch target genes. However, there now is evidence that still other co-activators and additional DNA-binding transcription factors are required in at least some contexts (reviewed in Barolo, 2002).
Thus, CSL is a good example of a bifunctional DNA-binding transcription factor that mediates repression of specific targets genes in one context, but activation of the same targets in another context. This bifunctionality is mediated by the association of specific Co-Repressor complexes vs. specific Co-Activator complexes in different contexts, namely in the absence or presence of Notch signaling.
References, PMID: 14744435, 16751179, 15896744, 16921404, 16429119, 10235266, 14986688, 11861166, 15175151, 15680973, 15680972, 11395415, 12023297, 15690163, 16719718